BioModels BIOMD0000000750: Lolas2016 - tumour-induced neoneurogenesis and perineural tumour growth

Organism: Homo sapiens
Publication: PMID 26861829
Annotated as: GO:0022008, NCIT:C19365, NCIT:C48260

The paper describes a model of tumour-induced neoneurogenesis and perineural tumour growth. Created by COPASI 4.25 (Build 207)
This model is described in the article: Tumour-induced neoneurogenesis and perineural tumour growth: a mathematical approach Georgios Lolas, Arianna Bianchi and Konstantinos N. Syrigos Scientific Reports 6:20684
Abstract: It is well-known that tumours induce the formation of a lymphatic and a blood vasculature around themselves. A similar but far less studied process occurs in relation to the nervous system and is referred to as neoneurogenesis. The relationship between tumour progression and the nervous system is still poorly understood and is likely to involve a multitude of factors. It is therefore relevant to study tumour-nerve interactions through mathematical modelling: this may reveal the most significant factors of the plethora of interacting elements regulating neoneurogenesis. The present work is a first attempt to model the neurobiological aspect of cancer development through a system of differential equations. The model confirms the experimental observations that a tumour is able to promote nerve formation/elongation around itself, and that high levels of nerve growth factor and axon guidance molecules are recorded in the presence of a tumour. Our results also reflect the observation that high stress levels (represented by higher norepinephrine release by sympathetic nerves) contribute to tumour development and spread, indicating a mutually beneficial relationship between tumour cells and neurons. The model predictions suggest novel therapeutic strategies, aimed at blocking the stress effects on tumour growth and dissemination.

Compartments: tumor microenvironment (size 1) NCIT:C94498

Species
- Tp: initial 100000; CL:0001063. 100000 or 50000 primary tumor cells
- Tm: initial 0; CL:0001063. migrating tumor cells
- G: initial 0; NCIT:C20424. nerve growth factor pg
- A: initial 0; GO:0007411. axon guidance molecules pg
- S: initial 0.26; CL:0011103. sympathetic neurons
- P: initial 0.03; CL:0011102. parasympathetic neurons
- Nn: initial 0.5; CHEBI:33569. norepinephrine pg
- Na: initial 80; CHEBI:15355. acetocholine pg

Reactions
1. tumor growth-NGF, logistic: (nothing) => Tp
   modifier: G (raises the rate)
   rate = tumor_microenvironment * t_g_ngf(Tp, rtp, G, t1, t2, kt, ONn)
   GO:0008283
2. tumor death-AGM: Tp => (nothing)
   modifier: A (raises the rate)
   rate = tumor_microenvironment * t_d_agm(dt, delta, A, Tp)
   GO:0008219
3. tumor migration: Tp => Tm
   modifiers: A (raises the rate), Na (raises the rate)
   rate = tumor_microenvironment * migration(u0, u1, A, u2, Na, Tp)
   GO:0016477
4. migrating tumor cell growth: (nothing) => Tm
   rate = tumor_microenvironment * _1nd_growth(rtm, Tm)
   GO:0008283
5. migrating cell death: Tm => (nothing)
   rate = tumor_microenvironment * dt * Tm
   GO:0008219
6. NGF production: (nothing) => G
   modifier: Tp (raises the rate)
   rate = tumor_microenvironment * _1par_growth(sg, Tp)
   GO:0023061
7. NGF decay: G => (nothing)
   rate = tumor_microenvironment * dg * G
8. NGF internalisation: G => (nothing)
   modifiers: Tp (raises the rate), S (raises the rate), P (raises the rate)
   rate = tumor_microenvironment * internalisation(y1, Tp, y2, S, P, G)
   GO:0098657
9. AGM production: (nothing) => A
   modifier: Tp (raises the rate)
   rate = tumor_microenvironment * _1par_growth(sA, Tp)
   GO:0023061
10. AGM decay: A => (nothing)
   rate = tumor_microenvironment * dA * A
11. AGM internalisation: A => (nothing)
   modifiers: Tp (raises the rate), S (raises the rate), P (raises the rate)
   rate = tumor_microenvironment * internalisation(y3, Tp, y4, S, P, A)
   GO:0098657
12. sympathetic neuron growth: (nothing) => S
   rate = tumor_microenvironment * n_g(rs, S, ks)
   GO:0008283
13. sympathetic neuron growth-NGF: (nothing) => S
   modifier: G (raises the rate)
   rate = tumor_microenvironment * extra_growth(G, sigma1, sigma2, S)
   GO:0008283
14. sympathetic neuron growth-AGM: (nothing) => S
   modifier: A (raises the rate)
   rate = tumor_microenvironment * extra_growth(A, sigma3, sigma4, S)
   GO:0008283
15. parasym neuron growth: (nothing) => P
   rate = tumor_microenvironment * n_g(rp, P, kp)
   GO:0008283
16. parasym neuron growth-NGF: (nothing) => P
   modifier: G (raises the rate)
   rate = tumor_microenvironment * extra_growth(G, p1, p2, P)
   GO:0008283
17. parasym neuron growth-AGM: (nothing) => P
   modifier: A (raises the rate)
   rate = tumor_microenvironment * extra_growth(A, p3, p4, P)
   GO:0008283
18. norepinephrine source: (nothing) => Nn
   rate = tumor_microenvironment * Constant_flux__irreversible(cn)
19. norepinephrine by SNC: (nothing) => Nn
   modifier: S (raises the rate)
   rate = tumor_microenvironment * _1par_growth(sn, S)
   GO:0023061
20. norepinephrine decay: Nn => (nothing)
   rate = tumor_microenvironment * dn * Nn
21. norepinephrine uptake-tumor: Nn => (nothing)
   modifier: Tp (raises the rate)
   rate = tumor_microenvironment * uptake(y5, Tp, Nn)
   GO:0098657
22. ACh source: (nothing) => Na
   rate = tumor_microenvironment * Constant_flux__irreversible(ca)
23. ACh by PNC: (nothing) => Na
   modifier: P (raises the rate)
   rate = tumor_microenvironment * _1par_growth(sa, P)
   GO:0023061
24. ACh decay: Na => (nothing)
   rate = tumor_microenvironment * da * Na
25. ACh uptake-tumor: Na => (nothing)
   modifier: Tp (raises the rate)
   rate = tumor_microenvironment * uptake(y6, Tp, Na)
   GO:0098657

Rules and equations
- ONn = theta1 / (1 + theta2 * Nn)

Functions
- Constant_flux__irreversible(v) = v
- extra_growth(mod, k1, k2, pro) = mod * pro / (k1 + k2 * mod)
- t_d_agm(dt, delta, A, Tp) = dt * (1 + delta * A) * Tp
- t_g_ngf(Tp, rtp, G, t1, t2, kt, ONn) = 7 / 8 * Tp * (rtp + G / (t1 + t2 * G)) * (1 - Tp / kt) * (Tp / ONn - 1)
- uptake(y, Tp, n) = y * Tp * n
- migration(u0, u1, A, u2, Na, Tp) = (u0 + u1 * A + u2 * Na) * Tp
- _1nd_growth(const, product) = const * product
- _1par_growth(const, mod) = const * mod
- internalisation(k1, Tp, k2, S, P, sub) = (k1 * Tp + k2 * (S + P)) * sub
- n_g(r, n, k) = r * (1 - n / k) * n

Parameters
rtp = 0.000481 1/d; rtm = 0.0001 1/d; t1 = 134.27 d/mm^3; t2 = 2.39 d; kt = 1e+06 1/mm^3; theta1 = 10000 1/mm^3; theta2 = 1 mm^3; dt = 0.0127 1/d; delta = 0.0129 mm^3; u0 = 0.22 1/d; u1 = 9.8e-06 mm^3/d; u2 = 0.002 mm^3/d
sg = 0.00222 1/d; dg = 22.18 1/d; y1 = 5.57e-05 mm^3/d; y2 = 0.05 mm^3/d; sA = 0.00542 1/d; dA = 2.4 1/d; y3 = 1e-05 mm^3/d; y4 = 1.47e-05 mm^3/d; rs = 0.06 1/d; ks = 0.26 1/mm^3; sigma1 = 129 d/mm^3; sigma2 = 50 d
sigma3 = 7.79 d/mm^3; sigma4 = 0.01 d; rp = 7 1/d; kp = 0.03 1/mm^3; p1 = 0.33 1/d; p2 = 0.1 d; p3 = 1 d/mm^3; p4 = 0.01 d; cn = 0.41 1/(mm^3*d); sn = 1.6 1/d; dn = 1.66 1/d; y5 = 0.002 mm^3/d
ca = 3990 1/(mm^3*d); sa = 0.73 1/d; da = 49.91 1/d; y6 = 0.001 mm^3/d